RPAP1 (Homo sapiens): relations recorded in Comparative Toxicogenomics Database
This database curates links between chemicals and genes. Its gene-to-gene pairs are inferred by rule, often only because both genes are linked to the same chemical, so the cited papers may not show a direct effect.

RPAP1 is affected by (-)-epigallocatechin 3-gallate [PMID 31195006]; Aflatoxin B2 alpha [PMID 30157460]; CGP 52608 [PMID 28238834]; FR900359 [PMID 37730182]; T-2 toxin [PMID 34581912]; acrolein [PMID 32699268, 32845096]; aflatoxin B1 [PMID 30157460]; all-trans-retinoic acid [PMID 33167477]; alpha-pinene [PMID 32699268]; aristolochic acid A [PMID 33212167]; atrazine [PMID 22378314]; benzo[a]pyrene [PMID 30157460]; cisplatin [PMID 27594783]; copper(II) sulfate [PMID 19549813]; coumarin [PMID 35688186]; dicrotophos [PMID 28302478]; ivermectin [PMID 32959892]; ozone [PMID 32699268, 32845096]; potassium dichromate [PMID 23718831]; quercetin [PMID 21632981]; testosterone [PMID 33359661]; valproic acid [PMID 29154799]; volatile organic compound [PMID 32699268].
RPAP1 is in a complex with RORA.